One subsystem of OptFlux repository model iTZ479, a genome-scale metabolic model of Thermotoga maritima MSB8: 4 reactions and 3 genes.

- L-Alanine <=> D-Alanine in the cytoplasm. alanine racemase (EC 5.1.1.1), no gene assigned.
- L-Alanine + Oxaloacetate <=> L-Aspartate + Pyruvate in the cytoplasm. e L-alanine-alpha-keto acid aminotransferase (EC 2.6.1.12), encoded by TM_1400.
- L-Aspartate + H+ => beta-Alanine + CO2 in the cytoplasm. aspartate 1-decarboxylase (EC 4.1.1.11, 4.1.1.15), encoded by TM_0939.
- L-Aspartate <=> Fumarate + Ammonium in the cytoplasm. L-aspartase (EC 4.3.1.1), encoded by TM_0444.

Genes: TM_0939, TM_1400, TM_0444

Subsystem: Alanine and Aspartate Metabolism